MNXR157483: Efflux of fluvastatin into bile for excretion into faeces

Reaction: H(+) [side 1] + ADP [side 1] + Fluvastatin [side 2] + phosphate [side 1] = ATP [side 1] + Fluvastatin [side 1] + H2O [side 1]
Mass and charge balanced. Transport between compartments.

The same reaction in each source database:
- BiGG FVSteb (Efflux of fluvastatin into bile for excretion into faeces): ADP C10H12N5O10P2 [cytosol] + H+ [cytosol] + Phosphate [cytosol] + Fluvastatin [extracellular] = ATP C10H12N5O13P3 [cytosol] + H2O H2O [cytosol] + Fluvastatin [cytosol]
